# hsa-miR-106a-3p

Organism: Homo sapiens
Source: DIANA-TarBase

Experimentally supported targets (22):
- BCL2 (BCL2 apoptosis regulator)
- CHD1 (chromodomain helicase DNA binding protein 1)
- CNOT11 (CCR4-NOT transcription complex subunit 11)
- CPEB2 (cytoplasmic polyadenylation element binding protein 2)
- DDX3X (DEAD-box helicase 3 X-linked)
- FERMT2 (FERM domain containing kindlin 2)
- IL15 (interleukin 15)
- IPO5 (importin 5)
- KDM4A (lysine demethylase 4A)
- KIAA0232 (KIAA0232)
- KNTC1 (kinetochore associated 1)
- MBNL1 (muscleblind like splicing regulator 1)
- MSL2 (MSL complex subunit 2)
- NCOA1 (nuclear receptor coactivator 1)
- PRKCSH (PRKCSH beta subunit of glucosidase II)
- SACS (sacsin molecular chaperone)
- TRAF3 (TNF receptor associated factor 3)
- TWF1 (twinfilin actin binding protein 1)
- USP37 (ubiquitin specific peptidase 37)
- WDR74 (WD repeat domain 74)
- ZNF180 (zinc finger protein 180)
- ZNF808 (zinc finger protein 808)
